Regulog: PdxQ2 - Rhodospirillales
Species: Rhodospirillales
Database: RegPrecise 3
Biological process: Metabolite transport; Pyridoxine/pyridoxal homeostasis
Regulator family: GntR/MocR
Regulator type: Transcription factor
Genomes: Gluconacetobacter diazotrophicus PAl 5 (4 genes); Rhodospirillum rubrum ATCC 11170 (4 genes)
Most common sites: TTGATTGAACT-(0)-ATGACAATATA, GAAATTGTACT-(0)-AATACAATTGA, AAAAGTGTCAC-(0)-GTGACACTATA, TCAATTGTATT-(0)-AGTACAATTTC, TATATTGTCAT-(0)-AGTTCAATCAA, TAAATTGTTAC-(1)-GTGACAATCTA

Regulated gene orthologs, most conserved first:
- pdxQ2 (Transcriptional regulator, GntR/MocR family): 2 of 2 genomes (Gdia_0682, Rru_A3760)
- phzF (Phenazine biosynthesis protein PhzF): 1 of 2 genomes (Gdia_0680)
- Gdia_1401 (Antibiotic biosynthesis monooxygenase): 1 of 2 genomes (Gdia_1401)
- PF01810 (Transporter, LysE family): 1 of 2 genomes (Rru_A3759)
